A drug

[Properties]
- Formula: C25H35N3O6S
- Exact mass: 505.2247
- Mol weight: 505.63

[Efficacy]
- Antiviral, HIV protease inhibitor

[Targets]
- HIV protease

[Pathways of the targets]
- Viral genome structure (ko03230)
- Viral life cycle - HIV-1 (ko03250)

[Metabolism]
- Enzyme: CYP3A4

[Interactions]
- CYP inhibition: CYP3A
- CYP induction: CYP3A

[Class]
- Antiviral
- DG03107  Anti-HIV agent
- DG01647  HIV protease inhibitor
- Metabolizing enzyme substrate
- DG01633  CYP3A/CYP3A4 substrate
- DG02913  CYP3A4 substrate
- Metabolizing enzyme inhibitor
- DG02852  CYP3A/CYP3A4 inhibitor
- Metabolizing enzyme inducer
- DG02853  CYP3A/CYP3A4 inducer

The drug described above: Amprenavir (JAN/USAN/INN)
KEGG drug D00894
Also called: Agenerase (TN)

[Classification]
- Anatomical Therapeutic Chemical (ATC) classification > J ANTIINFECTIVES FOR SYSTEMIC USE > J05 ANTIVIRALS FOR SYSTEMIC USE > J05A DIRECT ACTING ANTIVIRALS > J05AE Protease inhibitors > J05AE05 Amprenavir
- Drug groups > Antiviral > DG03107  Anti-HIV agent > DG01647  HIV protease inhibitor
- Drug groups > Metabolizing enzyme substrate > DG01633  CYP3A/CYP3A4 substrate > DG02913  CYP3A4 substrate
- Drug groups > Metabolizing enzyme inhibitor > DG02852  CYP3A/CYP3A4 inhibitor
- Drug groups > Metabolizing enzyme inducer > DG02853  CYP3A/CYP3A4 inducer
- Antimicrobials > Antivirals > Polyprotein cleavage inhibitor > HIV protease inhibitor
- Antimicrobials abbreviations > Antivirals > Polyprotein cleavage inhibitor > HIV protease inhibitor
- New drug approvals in the USA [br08319.html] > New molecular entities and new therapeutic biological products
- New drug approvals in the USA, Europe and Japan [br08328.html] > Approval dates by FDA, EMA and PMDA
- Drug metabolizing enzymes and transporters [br08309.html] > Drug metabolizing enzymes
- Prodrugs [br08324.html]

[Comment]
- Same as: C08086
- ATC code: J05AE05

[Cross-references]
- CAS: 161814-49-9
- PubChem: 7847958
- PDB-CCD: 478[PDBj]
- LigandBox: D00894
- NIKKAJI: J1.015.291G J674.601B
